MNXR107775: dATP:D-hexose 6-phosphotransferase

Reaction: H(+) + dATP + hexopyranose = D-Allose 6-phosphate + dADP
Mass and charge balanced.
Compounds:
- H(+) (MNXM1; mnx:PROTON), H, charge 1, SMILES [H+]
- dATP (MNXM286; chebi:61404), C10H12N5O12P3, charge -4, SMILES NC1=NC=NC2=C1N=CN2[C@H]1C[C@H](O)[C@@H](COP(=O)([O-])OP(=O)([O-])OP(=O)([O-])[O-])O1
- hexopyranose (MNXM727742; chebi:167473), C6H12O6, charge 0, SMILES OCC1OC(O)C(O)C(O)C1O
- D-Allose 6-phosphate (MNXM729665; keggC:C02962), C6H13O9P, charge 0, SMILES O=P(O)(O)OC[C@H]1OC(O)[C@H](O)[C@H](O)[C@@H]1O
- dADP (MNXM735047; chebi:57667), C10H12N5O9P2, charge -3, SMILES NC1=NC=NC2=C1N=CN2[C@H]1C[C@H](O)[C@@H](COP(=O)([O-])OP(=O)([O-])[O-])O1
EC numbers: 2.7.1.1 (hexokinase)

The same reaction in each source database:
- KEGG R02850 (dATP:D-hexose 6-phosphotransferase): dATP + D-Hexose <=> dADP + D-Hexose 6-phosphate
- ModelSEED rxn02044 (dATP:D-hexose 6-phosphotransferase; R02850): dATP + D-Hexose = H+ + dADP + D-Hexose 6-phosphate
